Nox proteins in signal transduction
Nox proteins in signal transduction. David I. Brown, et al. Free Radic Biol Med. ;47(9):1239-1253. PMC2763943, F2

Nox1 is localized to cavaolae in the plasma membrane and endosomes. TNF-α stimulates TNF receptor-1 (TNFR1), resulting in the recruitment of TRADD, RIP1, Rac and Nox1 to the receptor. The complex produces ROS that activate JNK to initiate necrosis. Other activators of Nox1 include Ang II, thrombin, and PDGF. H2O2 produced by Nox1 activation initiates hypertrophy by activating p38 MAPK, which associates with MAPKAPK2 and Akt. Nox1 also activates SSH1L, which activates cofilin by dephosphorylation to promote cell migration. In a parallel pathway, Nox1-derived ROS increase cSrc phosphorylation, which activates PDK1, followed by PAK1. Nox1 also stimulates growth by activating Ras and ERK1/2, which activate the transcription factor Ets-1 by phosphorylation. Ets-1 upregulates Cyclin D, promoting passage through the cell cycle.

Automatic matches of the figure's words to Homo sapiens gene names (unchecked): NOX1, TRADD, MAPKAPK2, PDK1, PAK1
